A compound

[Properties]
  Formula: C10H19O6PS2
  Exact mass: 330.0361
  Mol weight: 330.358

[Classification]
  Endocrine disrupting compounds > Pesticides and herbicides > Others
  Pesticides > Pesticides > Insecticides > Organophosphorus insecticides

Name of this compound: Malathion
KEGG compound C07497

[Comment]
  Same as: D00534

[Cross-references]
  CAS: 121-75-5
  PubChem: 9700
  ChEBI: 6651
  NIKKAJI: J381F
